MNXR201532: reaction in the MetaNetX namespace

Reaction: 17beta-estradiol 3-sulfate (MNXM1371533) [side 1] + 2 Na(+) (MNXM27) [side 1] = 17beta-estradiol 3-sulfate (MNXM1371533) [side 2] + 2 Na(+) (MNXM27) [side 2]
Mass and charge balanced. Transport between compartments.

The same reaction in each source database:
- Rhea 71087: 17beta-estradiol 3-sulfate(out) + 2 Na(+)(out) = 17beta-estradiol 3-sulfate(in) + 2 Na(+)(in)
